MLC phosphatase (Myosin light chain  phosphatase)
Signalling relations curated in SPIKE. Organism: Homo sapiens.

- Complex with members: PPP1R12A, PPP1R12B, PPP1CB